Organism: Homo sapiens
Assembly: Heterododecamer

Components:
- magnesium(2+) (CHEBI:18420), 12 copies
- biotinate (CHEBI:57586), 6 copies
- PCCA (Propionyl-CoA carboxylase alpha chain, mitochondrial, UniProt P05165), 6 copies
- PCCB (Propionyl-CoA carboxylase beta chain, mitochondrial, UniProt P05166), 6 copies

Disease: Propionic acidemia types I & II [MONDO:0011628]: an organic aciduria caused by the deficient activity of the propionyl Coenzyme A carboxylase and is characterized by life threatening episodes of metabolic decompensation, neurological dysfunction and that may be complicated by cardiomyopathy.
EC: 6.4.1.3
Rhea reactions: RHEA:23720, RHEA:59520
Reactome: R-HSA-71025
Evidence: physical interaction evidence used in manual assertion (ECO:0000353); intact:EBI-15871300
References: PMID 20725044, PMID 6765947, PMID 29033250

Complex: Mitochondrial propionyl-CoA carboxylase complex
Complex Portal accession: CPX-6169
Also called: PCC complex; Mitochondrial propionyl - coenzyme A carboxylase complex

Biotin-dependent propionyl-CoA carboxylase which catalyzes the carboxylation of propionyl-CoA to produce D-methylmalonyl-CoA. Methylmalonyl-CoA is subsequently converted to succinyl-CoA, an intermediate in the tricarboxylic acid cycle The enzyme complex is required for the metabolism of odd chain fatty acids, branched-chain amino acids isoleucine, threonine, methionine, and valine and also cholesterol.

Properties: The central beta-carboxyltransferase hexamer core forms a short cylinder with a small hole along its axis created by a trimer of beta homodimers, with each dimer being formed by one subunit from each layer of the structure. The alpha subunits bind as monomers on both ends of the beta core, with each alpha subunit primarily contacting only one beta subunit. The alpha subunit contains the biotin carboxylase and biotin carboxyl carrier protein domains.

Gene Ontology: propionyl-CoA carboxylase activity (GO:0004658); catalytic complex (GO:1902494); fatty acid metabolic process (GO:0006631); branched-chain amino acid metabolic process (GO:0009081); mitochondrial matrix (GO:0005759)